Organism: Rhizobium johnstonii (strain DSM 114642 / LMG 32736 / 3841) (Rhizobium leguminosarum bv. viciae)

Member: Acyl carrier protein, gene acpP (RL1559), UniProt Q1MJ06
  Location: Cytoplasm
  Function: Carrier of the growing fatty acid chain in fatty acid biosynthesis.
  Evidence for the pathway: by sequence model
Member: Beta-ketoacyl-[acyl-carrier-protein] synthase III, gene fabH (RL1639), UniProt Q1MIS6, EC 2.3.1.180
  malonyl-[ACP] + acetyl-CoA + H(+) = 3-oxobutanoyl-[ACP] + CO2 + CoA [RHEA:12080]
  Location: Cytoplasm
  Evidence for the pathway: by sequence model

Pathway: fatty acid biosynthesis (lipid metabolism) in Rhizobium johnstonii (strain DSM 114642 / LMG 32736 / 3841) (Rhizobium leguminosarum bv. viciae).
